MAML1, as regulator of canonical Notch signaling
A Dynamic Role of Mastermind-Like 1: A Journey Through the Main (Path)ways Between Development and Cancer. Sabrina Zema, et al. Front Cell Dev Biol. 2020;8:613557. PMC7787167, F1

MAML1, as regulator of canonical Notch signaling. A schematic picture of canonical Notch signaling is represented in figure. The MAML1 coactivator is illustrated as TAD1/TAD2. The small colored dots correspond to post-trasductional modifications, such as phosphorylation (light red), ubiquitination (light gray), acetylation (light green) and sumoylation (light blue). The black truncated arrows indicate the negative molecular mechanisms on the pathway. The figure is widely discussed in the text.

Automatic matches of the figure's words to Mus musculus gene names (unchecked): Gsk3b, ac, Cor
